Reaction: 4'-Hydroxymethyl-4'-Methyl-5'-Cholesta-8-En-3'-Ol + NADP(+) + H2O = 4,4-dimethyl-5alpha-cholest-8-en-3beta-ol + O2 + NADPH
Not balanced or not checked.

The same reaction in each source database:
- BiGG: H2O H2O + Nicotinamide adenine dinucleotide phosphate + 4'-Hydroxymethyl-4'-Methyl-5'-Cholesta-8-En-3'-Ol = H+ + Nicotinamide adenine dinucleotide phosphate - reduced + O2 O2 + 4,4-dimethylcholesta-8(9)-en-3beta-ol

Names: Methylsterol Monooxygenase

Source identifiers: BiGG HMR_1543
MetaNetX MNXR158418
